MNXR161637: Phospholipid: diacylglycerol acyltransferase (14:0/20:5(5Z,8Z,11Z,14Z,17Z)/20:5(5Z,8Z,11Z,14Z,17Z))

Reaction: 1,2-Diacyl-sn-glycerol(14:0/20:5(5Z,8Z,11Z,14Z,17Z)) + Phosphatidylethanolamine(16:1(9Z)/20:5(5Z,8Z,11Z,14Z,17Z)) = Triacylglycerol (14:0/20:5(5Z,8Z,11Z,14Z,17Z)/20:5(5Z,8Z,11Z,14Z,17Z)) + a 1-acyl-sn-glycero-3-phosphoethanolamine (n-C16:1)
Not balanced or not checked.
Compounds:
- 1,2-Diacyl-sn-glycerol(14:0/20:5(5Z,8Z,11Z,14Z,17Z)) (MNXM1091508; biggM:12dgr140205n3)
- Phosphatidylethanolamine(16:1(9Z)/20:5(5Z,8Z,11Z,14Z,17Z)) (MNXM1093863; biggM:pe1619Z205n3)
- Triacylglycerol (14:0/20:5(5Z,8Z,11Z,14Z,17Z)/20:5(5Z,8Z,11Z,14Z,17Z)) (MNXM1094169; biggM:tag140205n3205n3)
- a 1-acyl-sn-glycero-3-phosphoethanolamine (n-C16:1) (MNXM6601; metacycM:CPD0-2151), C21H42NO7P, charge 0, SMILES CCCCCCCCC=CCCCCCC(=O)OC[C@@H](O)COP(=O)([O-])OCC[NH3+]

The same reaction in each source database:
- BiGG PLDAGAT_MYRS_EPA_EPA_PE_11_c (Phospholipid: diacylglycerol acyltransferase (14:0/20:5(5Z,8Z,11Z,14Z,17Z)/20:5(5Z,8Z,11Z,14Z,17Z))): 1-Acyl-sn-glycero-3-phosphoethanolamine (n-C16:1) + Triacylglycerol (14:0/20:5(5Z,8Z,11Z,14Z,17Z)/20:5(5Z,8Z,11Z,14Z,17Z)) = 1,2-Diacyl-sn-glycerol(14:0/20:5(5Z,8Z,11Z,14Z,17Z)) + Phosphatidylethanolamine(16:1(9Z)/20:5(5Z,8Z,11Z,14Z,17Z))
